Koduru2022 - Lactobacillus salivarius ATCC 11741 (BioModels MODEL2210190008): Phenylalanine, tyrosine and tryptophan biosynthesis
Organism: Ligilactobacillus salivarius DSM 20555 = ATCC 11741
19 reactions and 10 genes.

reaction | equation | compartment | EC | gene rule | PMID
DHQD: 3-dehydroquinate dehydratase | 3-Dehydroquinate ⇌ 3-Dehydroshikimate + H2O | cytoplasm | 4.2.1.10 | COBRAProtein158 [HMPREF0545_RS00395] | -
SHK3D: shikimate dehdrogenase | 3-Dehydroshikimate + H+ + NADPH ⇌ NADP+ + Shikimate | cytoplasm | 1.1.1.25 | COBRAProtein446 [HMPREF0545_RS00390] | -
SHK3D2: shikimate:NAD+ 3-oxidoreductase | 3-Dehydroshikimate + H+ + NADH → NAD+ + Shikimate | cytoplasm | 1.1.1.282 | COBRAProtein446 [HMPREF0545_RS00390] | -
PSCVT: 3-phosphoshikimate 1-carboxyvinyltransferase | Phosphoenolpyruvate + Shikimate 5-phosphate ⇌ 5-O-(1-Carboxyvinyl)-3-phosphoshikimate + Phosphate | cytoplasm | 2.5.1.19 | COBRAProtein404 [HMPREF0545_RS02005] | -
ARGNAT_L: L arogenate 2 oxoglutarate aminotransferase | L-Arogenate + Oxaloacetate ⇌ L-Aspartate + H+ + Prephenate | cytoplasm | 2.6.1.79 | COBRAProtein492 [HMPREF0545_RS02190] | -
AMID3: Indole 3 acetamide amidohydrolase | H2O + Indole 3 acetamide → Indole 3 acetate + Ammonium | cytoplasm | 3.5.1.4 | COBRAProtein519 [HMPREF0545_RS01415] | -
CHORM: chorismate mutase | Chorismate → Prephenate | cytoplasm | 5.4.99.5 | COBRAProtein565 [HMPREF0545_RS00365] or COBRAProtein503 [HMPREF0545_RS05910] | -
TYRTA2: aromatic amino acid aminotransferase tyrosine | 4-Methyl-2-oxopentanoate + L-Tyrosine ⇌ 3-(4-Hydroxyphenyl)pyruvate + L-Leucine | cytoplasm | 2.6.1.5 | COBRAProtein492 [HMPREF0545_RS02190] | -
TYRTA: aspartate transaminase | 2-Oxoglutarate + L-Tyrosine ⇌ 3-(4-Hydroxyphenyl)pyruvate + L-Glutamate | cytoplasm | 2.6.1.5 | COBRAProtein54 [HMPREF0545_RS04250] or COBRAProtein79 [HMPREF0545_RS03860] or COBRAProtein80 [HMPREF0545_RS04690] | -
TYRTA3: aromatic amino acid aminotransferase tyrosine | (S)-3-Methyl-2-oxopentanoate + L-Tyrosine ⇌ 3-(4-Hydroxyphenyl)pyruvate + L-Isoleucine | cytoplasm | 2.6.1.5 | COBRAProtein492 [HMPREF0545_RS02190] | -
TYRTA4: aromatic amino acid aminotransferase tyrosine | Indolepyruvate + L-Tyrosine ⇌ 3-(4-Hydroxyphenyl)pyruvate + L-Tryptophan | cytoplasm | 2.6.1.5 | COBRAProtein492 [HMPREF0545_RS02190] | -
TYRTA5: aromatic amino acid aminotransferase tyrosine | Phenylpyruvate + L-Tyrosine ⇌ 3-(4-Hydroxyphenyl)pyruvate + L-Phenylalanine | cytoplasm | 2.6.1.5 | COBRAProtein492 [HMPREF0545_RS02190] | -
PHETA: aspartate transaminase | 2-Oxoglutarate + L-Phenylalanine ⇌ L-Glutamate + Phenylpyruvate | cytoplasm | 2.6.1.58 | COBRAProtein54 [HMPREF0545_RS04250] or COBRAProtein79 [HMPREF0545_RS03860] or COBRAProtein80 [HMPREF0545_RS04690] | -
AAAAT: aromatic amino acid aminotransferase | L-Glutamate + keto-Phenylpyruvate ⇌ 2-Oxoglutarate + H+ + L-Phenylalanine | cytoplasm | 2.6.1.57 | COBRAProtein492 [HMPREF0545_RS02190] | -
PHETA2: aromatic amino acid aminotransferase phenylalanine | 4-Methyl-2-oxopentanoate + L-Phenylalanine ⇌ L-Leucine + Phenylpyruvate | cytoplasm | 2.6.1.58 | COBRAProtein492 [HMPREF0545_RS02190] | -
TRPTA2: aromatic amino acid aminotransferase tryptophan | 4-Methyl-2-oxopentanoate + L-Tryptophan ⇌ Indolepyruvate + L-Leucine | cytoplasm | 2.6.1.27 | COBRAProtein54 [HMPREF0545_RS04250] or COBRAProtein79 [HMPREF0545_RS03860] | -
TRPTA3: aromatic amino acid aminotransferase tryptophan | (S)-3-Methyl-2-oxopentanoate + L-Tryptophan ⇌ L-Isoleucine + Indolepyruvate | cytoplasm | 2.6.1.27 | COBRAProtein54 [HMPREF0545_RS04250] or COBRAProtein79 [HMPREF0545_RS03860] | -
PHETA3: aromatic amino acid aminotransferase phenylalanine | (S)-3-Methyl-2-oxopentanoate + L-Phenylalanine ⇌ L-Isoleucine + Phenylpyruvate | cytoplasm | 2.6.1.58 | COBRAProtein492 [HMPREF0545_RS02190] | -
PHETA4: aromatic amino acid aminotransferase phenylalanine | Indolepyruvate + L-Phenylalanine ⇌ Phenylpyruvate + L-Tryptophan | cytoplasm | 2.6.1.58 | COBRAProtein492 [HMPREF0545_RS02190] | -